Automatic matches of the figure's words to Homo sapiens gene names (unchecked): TGFBR2, TGFBR1, GSK3B, TGFBR3, DACH1, CTNNB1

Caption: TGFβ and Wnt signaling are both critical for tumor initiation and progression. Generally, SIX/EYA activates these two signaling pathways, whereas DACH1 negatively regulates them. The function of SIX could be blocked by the silencing of SIX expression with shRNA, or by the disruption of the SIX/EYA complex with small molecules. EYA phosphatase activity could be blocked by biochemical inhibitors. On the other hand, DACH1 expression could be reactivated with demethylating agents or miRNA. Thus, targeting RDGN members is a promising therapeutic strategy that could restrain malignant behavior in tumors.
Paper: The retinal determination gene network: from developmental regulator to cancer therapeutic target. Deguang Kong, et al. Oncotarget. 2016 Aug 2;7(31):50755-50765. PMC5226618, F2
Pathway figure: The retinal determination gene network: from developmental regulator to cancer therapeutic target
